NPY1R (Homo sapiens): relations recorded in Comparative Toxicogenomics Database
This database curates links between chemicals and genes. Its gene-to-gene pairs are inferred by rule, often only because both genes are linked to the same chemical, so the cited papers may not show a direct effect.

NPY1R has its expression controlled by ESR1 [PMID 18310284]; ESR2 [PMID 18310284]; NOG [PMID 27188386].
NPY1R is affected by 17beta-estradiol [PMID 19146866, 19619570, 21185374, 31614463, 36828454]; 2,3,7,8-tetrachlorodibenzodioxine [PMID 11007951, 19619570, 19933214, 22903824, 33387578]; Diallyl sulfide [PMID 36758788]; Enterolactone [PMID 19167446]; N(alpha)-methyl-L-tryptophan [PMID 31054353]; N-Nitrosopyrrolidine [PMID 32234424]; O-methyleugenol [PMID 32234424]; Resveratrol [PMID 19167446]; acrylamide [PMID 32763439]; afimoxifene [PMID 21233418]; aflatoxin B1 [PMID 20106945, 27153756]; all-trans-retinoic acid [PMID 21934132]; aristolochic acid A [PMID 33212167]; benzo[a]pyrene [PMID 22228805, 27901495, 32234424]; bis(2-ethylhexyl) phthalate [PMID 31163220]; bisphenol A [PMID 25181051, 27685785, 34947998, 36828454]; coumestrol [PMID 18310284, 19167446]; cycloheximide [PMID 11007951]; cyclosporin A [PMID 20106945]; dioxygen [PMID 25596134]; dorsomorphin [PMID 27188386]; endocannabinoid [PMID 30102254]; estrogen [PMID 15473135, 21233418]; gold molecular entity [PMID 34973136]; ifosfamide [PMID 25596134].
NPY1R is affected by medroxyprogesterone acetate [PMID 18497975, 19146866]; methylmercury chloride [PMID 28001369]; nickel atom [PMID 24768652, 25583101]; panobinostat [PMID 26272509, 27188386]; phenylmercury acetate [PMID 26272509, 27188386]; progesterone [PMID 18070364]; raloxifene hydrochloride [PMID 21185374]; silicon dioxide [PMID 25895662]; testosterone [PMID 33359661]; trichostatin A [PMID 24935251]; valproic acid [PMID 19136453, 23179753, 24935251, 25979313, 26272509, 27188386 and 1 more]; zearalenone [PMID 36828454].
NPY1R is in a complex with PYY.